N(6)-L-threonylcarbamoyladenosine(37) in tRNA + (sulfur carrier)-SH + AH2 + S-adenosyl-L-methionine = 2-sulfanyl-N(6)-L-threonylcarbamoyladenosine(37) in tRNA + (sulfur carrier)-H + 5'-deoxyadenosine + L-methionine + A + H(+)
Rhea reaction RHEA:37071

Left side:
- N(6)-L-threonylcarbamoyladenosine(37) in tRNA: GENERIC:10163; reactive part N(6)-L-threonylcarbamoyladenosine 5'-phosphate residue (CHEBI:74418, position 37)
- (sulfur carrier)-SH: GENERIC:14737; reactive part thiol group (CHEBI:29917)
- AH2 [hydrogen donor]: CHEBI:17499; formula H2R, charge 0; SMILES [H]*[H]
- S-adenosyl-L-methionine [S-adenosyl-L-methionine zwitterion]: CHEBI:59789; formula C15H23N6O5S, charge 1; SMILES C[S+](CC[C@H]([NH3+])C(=O)[O-])C[C@H]1O[C@@H](n2cnc3c(N)ncnc32)[C@H](O)[C@@H]1O
Right side:
- 2-sulfanyl-N(6)-L-threonylcarbamoyladenosine(37) in tRNA: GENERIC:11093; reactive part 2-thio-N(6)-L-threonylcarbamoyladenine residue (CHEBI:74419)
- (sulfur carrier)-H: GENERIC:14739; reactive part H group (CHEBI:64428)
- 5'-deoxyadenosine: CHEBI:17319; formula C10H13N5O3, charge 0; SMILES C[C@H]1O[C@@H](n2cnc3c(N)ncnc32)[C@H](O)[C@@H]1O
- L-methionine [L-methionine zwitterion]: CHEBI:57844; formula C5H11NO2S, charge 0; SMILES CSCC[C@H]([NH3+])C(=O)[O-]
- A [hydrogen acceptor]: CHEBI:13193; formula R, charge 0; SMILES *
- H(+) [hydron]: CHEBI:15378; formula H, charge 1; SMILES [H+]
Reaction SMILES (left to right): *O[C@H]1[C@@H](O)[C@H](N2C=NC3=C2N=CN=C3NC(=O)N[C@H](C(=O)[O-])[C@@H](C)O)O[C@@H]1COP(*)(=O)[O-].*S[H].[H]*[H].C[S+](CC[C@H]([NH3+])C(=O)[O-])C[C@H]1O[C@@H](N2C=NC3=C2N=CN=C3N)[C@H](O)[C@@H]1O>>*O[C@H]1[C@@H](O)[C@H](N2C=NC3=C2N=C(S)N=C3NC(=O)N[C@H](C(=O)[O-])[C@@H](C)O)O[C@@H]1COP(*)(=O)[O-].*[H].C[C@H]1O[C@@H](N2C=NC3=C(N)N=CN=C32)[C@H](O)[C@@H]1O.CSCC[C@H]([NH3+])C(=O)[O-].*.[H+]
Status: approved, chemically balanced.
Cross-references: KEGG R10646
Comment: RHEA:37071 part of RHEA:37075

Literature: PMID:20584901, PMID:23072323
